iCHOv1_DG44: Tyrosine, Tryptophan, and Phenylalanine Metabolism
Organism: Cricetulus griseus
2 reactions and 2 genes.
The model file names no subsystems; reactions are grouped by the subsystem or pathway that their identifiers have in BiGG, VMH, KEGG or MetaCyc, so a group may be only a fragment of its pathway.

1. Phenylalanine transaminase, EC 2.6.1.57, 2.6.1.5, 2.6.1.9, 2.6.1.1
   2-Oxoglutarate + L-Phenylalanine ⇌ L-Glutamate + Phenylpyruvate  (cytosol)
   Genes: Got1 or Got1l1
   Rhea 25153, 25155; KEGG R00694; MetaNetX MNXR126234

2. Tyrosine transaminase, EC 2.6.1.57, 2.6.1.5, 2.6.1.9, 2.6.1.1
   2-Oxoglutarate + L-Tyrosine ⇌ 3-(4-Hydroxyphenyl)pyruvate + L-Glutamate  (cytosol)
   Genes: Got1 or Got1l1
   Rhea 15094, 15096; KEGG R00734; MetaNetX MNXR105000

Genes: Got1, Got1l1